Pathway figure: Breast Cancer Stem Cells: We’ve got them surrounded
Paper: Breast Cancer Stem Cells: We’ve got them surrounded. Hasan Korkaya, et al. Clin Cancer Res. 2013 Feb 1;19(3):511-513. PMC6276109, F1
Candidate Homo sapiens genes, from OCR of the figure and alias matching: EGFR, CXCR3, SRC, PTEN, STAT3, CYLD, RELA

Caption: Elevated levels of IL8 drives EGFR/HER2 transactivation as well as activation of the Src/Stat3/NF-κB pathway. Combined inhibition of CXCR1/2 and EGFR/HER2 inhibits CSC self-renewal in HER2-positive breast cancer.
